Pathway: glycine biosynthesis
Organism: Hahella chejuensis (strain KCTC 2396)

Class: Amino-acid biosynthesis

Sub-pathway: glycine from L-serine
Step 1 of 1: Serine hydroxymethyltransferase 1, gene glyA1 (HCH_03860), UniProt Q2SFI7, EC 2.1.2.1
  (6R)-5,10-methylene-5,6,7,8-tetrahydrofolate + glycine + H2O = (6S)-5,6,7,8-tetrahydrofolate + L-serine [RHEA:15481]
  Cofactors: pyridoxal 5'-phosphate
  Location: Cytoplasm
  Evidence for the pathway: by sequence model
Step 1 of 1: Serine hydroxymethyltransferase 2, gene glyA2 (HCH_05959), UniProt Q2S9R4, EC 2.1.2.1
  (6R)-5,10-methylene-5,6,7,8-tetrahydrofolate + glycine + H2O = (6S)-5,6,7,8-tetrahydrofolate + L-serine [RHEA:15481]
  Cofactors: pyridoxal 5'-phosphate
  Location: Cytoplasm
  Evidence for the pathway: by sequence model
